Regulated entity: NIBAN1
Type: protein
Organism: Homo sapiens
Identifier: Q9BZQ8
Protein name: Protein Niban 1

Curated causal relations that act on it:
1. AKT (protein family: AKT1, AKT2, AKT3) acts, with unknown effect, on NIBAN1 by phosphorylation at Ser602 (ASPARRAsAILPGVL).
  Evidence (PMID 22510990; Homo sapiens): We demonstrate here that ultraviolet irradiation induces phosphorylation of niban at s602 by akt, which increases the association of niban with nucleophosmin and disassociation of nucleophosmin from the mdm2 complex.
2. AKT1 (RAC-alpha serine/threonine-protein kinase) acts, with unknown effect, on NIBAN1 by phosphorylation at Ser602 (ASPARRAsAILPGVL).
  Evidence (PMID 22510990; Homo sapiens): We demonstrate here that ultraviolet irradiation induces phosphorylation of niban at s602 by akt, which increases the association of niban with nucleophosmin and disassociation of nucleophosmin from the mdm2 complex.